The MdmD Complementing Protein 1 (Mcp1) Family (TC 9.B.178)
===========================================================

Transporter Classification Database family. Class 9: Incompletely Characterized Transport Systems; subclass 9.B: Putative transport proteins.

The yeast mitochondrial outer membrane (MOM) protein Mdm10 is involved in at least three different processes: (1) association of mitochondria with the endoplasmic reticulum and mitochondrial lipid homeostasis (2) membrane assembly of MOM proteins, and (3) inheritance and morphogenesis of mitochondria. To decipher the precise role of Mdm10 in mitochondrial function, Tan et al. 2013 screened for high-copy suppressors of the severe growth defect of a mdm10Δ mutant. They identified two novel mitochondrial proteins (open reading frames YOR228c and YLR253w) that were named Mdm10 complementing protein (Mcp) 1 and Mcp2. Overexpression of Mcp1 or Mcp2 restored the alterations in morphology and stability of respiratory chain complexes of mitochondria devoid of Mdm10, but the observed defect in assembly of MOM proteins was not rescued. Lipid analyses demonstrated that elevated levels of Mcp1 and Mcp2 restore the alterations in mitochondrial phospholipid and ergosterol homeostasis in cells lacking Mdm10. Thus, two novel proteins play a role in mitochondrial lipid homeostasis A role of Mdm10 in ergosterol trafficking is suggested (Tan et al. 2013).